Speculative mechanisms of MuSK MG immunopathology
Autoimmune Pathology in Myasthenia Gravis Disease Subtypes Is Governed by Divergent Mechanisms of Immunopathology. Miriam L. Fichtner, et al. Front Immunol. 2020;11:776. PMC7274207, F3

Speculative mechanisms of MuSK MG immunopathology. The proposed mechanistic path to autoantibody production in MuSK MG begins with naïve B cells (Steps A and B), which likely encounter self-antigen(s) and receive T cell help in the lymphoid tissue (C). They then differentiate into memory B cells (D) and antibody-secreting plasmablasts (E). Most autoantibodies in MuSK MG are of the IgG4 subclass. Antibodies of the IgG4 subclass can undergo the process of Fab-arm exchange with other antibodies of the IgG4 subclass. Consequently, the divalent mono-specific MuSK autoantibodies become monovalent bispecific autoantibodies. These autoantibodies migrate to the neuromuscular junction where they bind to MuSK hindering the neuromuscular transmission by blocking the LRP4 and MuSK pathway which is important for the clustering of the AChR. Several therapeutic strategies target different parts of this process in MuSK MG. B cell depletion by anti-CD20 antibodies is thought to remove B cells expressing CD20 which includes memory cells and a subset of plasmablasts. Anti CD19 antibodies can additionally target further subsets of plasmablasts. FcRn inhibitors increase the elimination of circulating IgGs, which is expected to also reduce the levels of pathogenic autoantibodies.

Text mining of the figure suggests these Homo sapiens genes: MUSK, AGRN
